A biochemical reaction

## Equation
2-[(2R,5Z)-2-Carboxy-4-methylthiazol-5(2H)-ylidene]ethyl phosphate <=> 2-(2-Carboxy-4-methylthiazol-5-yl)ethyl phosphate

## Compounds
2-[(2R,5Z)-2-Carboxy-4-methylthiazol-5(2H)-ylidene]ethyl phosphate (C20246, C7H10NO6PS)
2-(2-Carboxy-4-methylthiazol-5-yl)ethyl phosphate (C20247, C7H10NO6PS)

## Substrate-product pairs
2-[(2R,5Z)-2-Carboxy-4-methylthiazol-5(2H)-ylidene]ethyl phosphate / 2-(2-Carboxy-4-methylthiazol-5-yl)ethyl phosphate (RC02766)

## Pathways
Thiamine metabolism (map00730)
Metabolic pathways (map01100)
Biosynthesis of cofactors (map01240)

## Modules
Thiamine biosynthesis, prokaryotes, AIR (+ DXP/tyrosine) => TMP/TPP (M00127)
Thiamine biosynthesis, prokaryotes, AIR (+ DXP/glycine) => TMP/TPP (M00895)

Name of this reaction: 2-(2-carboxy-4-methylthiazol-5-yl)ethyl phosphate isomerase
KEGG reaction R09977

## Enzymes
thiazole tautomerase (EC 5.3.99.10)

## Orthologs
thiazole tautomerase (transcriptional regulator TenI) (tenI, K10810)

## Cross-references
RHEA: 31462
